# O-antigen translocase O-antigen flippase (wzx, PA3153); also called rfbX; wbpF

Organism: Pseudomonas aeruginosa PAO1
Location: Cytoplasmic Membrane
General function: transport, glycolipid translocation, Gram-negative-bacterium-type cell outer membrane assembly, O antigen biosynthetic process, proton transport, polysaccharide transport
Specific function: antiporter activity, solute:proton antiporter activity

## Gene Ontology
Component: Gram-negative-bacterium-type cell wall; membrane; plasma membrane; periplasmic side of plasma membrane
Function: antiporter activity; solute:proton antiporter activity
Process: transport; glycolipid translocation; Gram-negative-bacterium-type cell outer membrane assembly; O antigen biosynthetic process; proton transport; polysaccharide transport